Reaction: UDP + cotinine glucuronide = UDP-alpha-D-glucuronate + (-)-cotinine
Mass and charge balanced.
Compounds:
- UDP (MNXM1102128; chebi:58223), C9H11N2O12P2, charge -3, SMILES O=C1C=CN([C@@H]2O[C@H](COP(=O)([O-])OP(=O)([O-])[O-])[C@@H](O)[C@H]2O)C(=O)N1
- cotinine glucuronide (MNXM731442; chebi:145221), C16H20N2O7, charge 0, SMILES CN1C(=O)CC[C@H]1C1=C[N+]([C@H]2O[C@H](C(=O)[O-])[C@@H](O)[C@H](O)[C@H]2O)=CC=C1
- UDP-alpha-D-glucuronate (MNXM1104890; chebi:58052), C15H19N2O18P2, charge -3, SMILES O=C1C=CN([C@@H]2O[C@H](COP(=O)([O-])OP(=O)([O-])O[C@H]3O[C@H](C(=O)[O-])[C@@H](O)[C@H](O)[C@H]3O)[C@@H](O)[C@H]2O)C(=O)N1
- (-)-cotinine (MNXM737419; chebi:68641), C10H12N2O, charge 0, SMILES CN1C(=O)CC[C@H]1C1=CN=CC=C1

The same reaction in each source database:
- MetaCyc: UDP-alpha-D-glucuronate + cotinine => cotinine-glucuronide + UDP
- ModelSEED: H+ + UDPglucuronate + cotinine = UDP + cotinine-glucuronide

Names: RXN66-168.c; glucuronosyltransferase
EC numbers: 2.4.1.17 (glucuronosyltransferase)
Source identifiers: MetaCyc RXN66-168, ModelSEED rxn26824
MetaNetX MNXR123688
